Ligand: rifampicin
Type: synthetic organic, approved drug

Targets:
- OATP1A2 [SLCO1A2] (inhibitor, inhibition, non-selective; pKi 4.3; human; PMID 12085361)
- OATP1B1 [SLCO1B1] (inhibitor, inhibition, non-selective; pKi 6.0; human; PMID 22541068)
- OATP1B3 [SLCO1B3] (inhibitor, inhibition, non-selective; pIC50 5.8; human; PMID 17496208, 22541068)
- Pregnane X receptor [NR1I2] (agonist, selective; pEC50 5.5-6.0; human; PMID 9784494, 9727070)